MNXR194168: reaction in the MetaNetX namespace

Reaction: a fatty acyl-CoA + sphinga-4E,14Z-dienine = CoA + an N-acyl-sphinga-4E,14Z-dienine
Not balanced or not checked.

The same reaction in each source database:
- Rhea 63944: sphinga-4E,14Z-dienine + a fatty acyl-CoA = an N-acyl-sphinga-4E,14Z-dienine + CoA + H(+)
